1,4-dihydroxy-2-naphthoate biosynthesis in Synechococcus sp. (strain JA-2-3B'a(2-13)) (Cyanobacteria bacterium Yellowstone B-Prime)

Class: Quinol/quinone metabolism

Sub-pathway: 1,4-dihydroxy-2-naphthoate from chorismate
Step 2 of 7: 2-succinyl-5-enolpyruvyl-6-hydroxy-3-cyclohexene-1-carboxylate synthase, gene menD (CYB_2045), UniProt Q2JK10, EC 2.2.1.9
  isochorismate + 2-oxoglutarate + H(+) = 5-enolpyruvoyl-6-hydroxy-2-succinyl-cyclohex-3-ene-1-carboxylate + CO2 [RHEA:25593]
  Cofactors: Mg(2+), Mn(2+), thiamine diphosphate
  Function: Catalyzes the thiamine diphosphate-dependent decarboxylation of 2-oxoglutarate and the subsequent addition of the resulting succinic semialdehyde-thiamine pyrophosphate anion to isochorismate to yield 2-succinyl-5-enolpyruvyl-6-hydroxy-3-cyclohexene-1-carboxylate (SEPHCHC).
  Evidence for the pathway: by sequence model
